Causal activity model. Organism: Danio rerio.

1. activity of fmr1 [PMID 35875841]
   is causally upstream of or within regulation of dendritic spine morphogenesis [PMID 35875841]

Gene products: fmr1

Model: Regulation of dendritic spine morphogenesis enabled by fmr1 Drer